Relations of Homo sapiens TH in PhosphoSitePlus, through Pathway Commons

TH has its phosphorylation controlled by CAMK2A [PMID 1680128, 7901013, 9553069, 9920892, 11359875, 12421349 and 16 more]; MAPK1 [PMID 7901013, 9920892, 11359875, 12421349, 14570886, 16644734 and 5 more]; MAPK3 [PMID 1680128, 7901013, 9920892, 11359875, 12421349, 14570886 and 6 more]; MAPKAPK2 [PMID 1680128, 7901013, 9288946, 9553069, 9920892, 11359875 and 17 more]; MAPKAPK5 [PMID 1680128, 7901013, 9553069, 9920892, 11359875, 12421349 and 14 more]; PAK4 [PMID 1680128, 7901013, 11359875, 16644734, 20166139, 23312004 and 3 more]; PRKACA [PMID 1680128, 7901013, 9553069, 9920892, 11359875, 12421349 and 12 more]; RPS6KA3 [PMID 1680128, 7901013, 9553069, 9920892, 11359875, 12421349 and 12 more]; RPS6KA5 [PMID 7901013, 9553069, 9920892, 12421349, 14570886, 16644734 and 5 more].